Pathway figure: PIK3/Akt/mTOR Pathway
Paper: Targeted Therapy for Advanced Prostate Cancer: Inhibition of the PI3K/Akt/mTOR Pathway. Todd M. Morgan, et al. Curr Cancer Drug Targets. ;9(2):237-249. PMC2921605, F1
Candidate Homo sapiens genes, from OCR of the figure and alias matching: MTOR, PDK1, PTEN, EIF4E
